Ortholog: eyes absent homolog 4
KEGG ortholog K17622
Symbol: EYA4
EC: 3.1.3.48

Diseases:
- Dilated cardiomyopathy (H00294)
- Deafness, autosomal dominant (H00604)
- Bilateral sudden sensorineural hearing loss (H01705)

Functional classification:
- KEGG Orthology (KO) > Brite Hierarchies > Protein families: metabolism > Protein phosphatases and associated proteins
- Enzymes > 3. Hydrolases > 3.1  Acting on ester bonds > 3.1.3  Phosphoric-monoester hydrolases > 3.1.3.48  protein-tyrosine-phosphatase
- Protein phosphatases and associated proteins > HAD phosphatases > EYAs

Genes in model organisms:
- Homo sapiens (human): EYA4
- Mus musculus (house mouse): Eya4
- Rattus norvegicus (rat): Eya4
- Danio rerio (zebrafish): eya4

Cross-references:
- GO: 0004725

References:
- Makishima T et al. Nonsyndromic hearing loss DFNA10 and a novel mutation of EYA4: evidence for correlation of normal cardiac phenotype with truncating mutations of the Eya domain. Am J Med Genet A 143A:1592-8 (2007) doi:10.1002/ajmg.a.31793
